Sites of action for inhibitors and shRNAs in the EGFR-PI3K-Akt-mTOR pathway
Targeting the RTK-PI3K-mTOR Axis in Malignant Glioma: Overcoming Resistance. Qi-Wen Fan, et al. Curr Top Microbiol Immunol. ;347:279-296. PMC3012004, F2

Sites of action for inhibitors and shRNAs in the EGFR-PI3K-Akt-mTOR pathway. Agents that inhibit the EGFR-PI3K-Akt-mTOR pathway at multiple sites may contribute to anticancer effects in malignant glioma. Agents that inhibit only one target within the EGFR-PI3K-Akt-mTOR axis generally show only modest efficacy and fail to induce appreciable apoptosis. This disappointing efficacy stems in-part from multiple nodes of activation in the EGFR-PI3K-Akt-mTOR axis. For example, loss of PTEN activates PI3K signaling. A feedback loop between S6K and IRS-1 also lead to PI3K activation. Inhibition of the PI3K-Akt-mTOR pathway may also induce autophagy, enabling cancer cells to survive some small molecule inhibitors of this pathway

Candidate Homo sapiens genes, from OCR of the figure and alias matching: EGFR, PTEN, PDK1, IRS1, TSC2, TSC1, MTOR, RICTOR
